12-hydroxyoctadecanoate (cpd41271) in ModelSEED biochemistry

formula C18H35O3, charge -1; SMILES CCCCCCC(O)CCCCCCCCCCC(=O)[O-]; InChIKey ULQISTXYYBZJSJ-UHFFFAOYSA-M

Synonyms: 12-hydroxyoctadecanoic acid anion; 12-hydroxystearate; 12-hydroxystearic acid anion

ChEBI 84201

Formed in:
- H2O + 12-(phosphooxy)octadecanoate => Phosphate + 12-hydroxyoctadecanoate (rxn52052)
- H2O + 12-hexadecanoyloxy-octadecanoate => H+ + Palmitate + 12-hydroxyoctadecanoate (rxn53246)
- H2O + 12-(9Z-octadecenoyloxy)-octadecanoate => H+ + Oleate + 12-hydroxyoctadecanoate (rxn53247)
- H2O + 12-(9Z-hexadecenoyloxy)-octadecanoate => H+ + Palmitoleic acid + 12-hydroxyoctadecanoate (rxn53250)
- H2O + 12-octadecanoyloxy-octadecanoate => H+ + ocdca + 12-hydroxyoctadecanoate (rxn53252)
Consumed in:
- ATP + CoA + 12-hydroxyoctadecanoate <=> PPi + AMP + 12-hydroxyoctadecanoyl-CoA (rxn51873)
- O2 + 12-hydroxyoctadecanoate + reduced [NADPH--hemoprotein reductase] <=> H2O + H+ + 12,18-dihydroxyoctadecanoate + oxidized [NADPH--hemoprotein reductase] (rxn52799)